# CCND1-CDK6 complex

Organism: Homo sapiens

## Subunits
G1/S-specific cyclin-D1 (CCND1, UniProt P24385). Regulatory component of the cyclin D1-CDK4 (DC) complex that phosphorylates and inhibits members of the retinoblastoma (RB) protein family including RB1 and regulates the cell-cycle during G(1)/S transition. Phosphorylation of RB1 allows dissociation of the transcription factor E2F from the RB/E2F complex and the subsequent transcription of E2F target genes which are responsible for the progression through the G(1) phase. Hypophosphorylates RB1 in early G(1) phase. Cyclin D-CDK4 complexes are major integrators of various mitogenenic and antimitogenic signals. Also substrate for SMAD3, phosphorylating SMAD3 in a cell-cycle-dependent manner and repressing its transcriptional activity. Component of the ternary complex, cyclin D1/CDK4/CDKN1B, required for nuclear translocation and activity of the cyclin D-CDK4 complex. Exhibits transcriptional corepressor activity with INSM1 on the NEUROD1 and INS promoters in a cell cycle-independent manner.
Cyclin-dependent kinase 6 (CDK6, UniProt Q00534), EC 2.7.11.22. Serine/threonine-protein kinase involved in the control of the cell cycle and differentiation; promotes G1/S transition. Phosphorylates pRB/RB1 and NPM1. Interacts with D-type G1 cyclins during interphase at G1 to form a pRB/RB1 kinase and controls the entrance into the cell cycle. Involved in initiation and maintenance of cell cycle exit during cell differentiation; prevents cell proliferation and regulates negatively cell differentiation, but is required for the proliferation of specific cell types (e.g. erythroid and hematopoietic cells). Essential for cell proliferation within the dentate gyrus of the hippocampus and the subventricular zone of the lateral ventricles. Required during thymocyte development. Promotes the production of newborn neurons, probably by modulating G1 length. Promotes, at least in astrocytes, changes in patterns of gene expression, changes in the actin cytoskeleton including loss of stress fibers, and enhanced motility during cell differentiation. Prevents myeloid differentiation by interfering with RUNX1 and reducing its transcription transactivation activity, but promotes proliferation of normal myeloid progenitors. Delays senescence. Promotes the proliferation of beta-cells in pancreatic islets of Langerhans. May play a role in the centrosome organization during the cell cycle phases (PubMed:23918663).